Reaction: cyanidin 3-O-glucoside-7-O-(6-O-(4-O-(glucosyl)-oxybenzoyl)-glucoside) + 4-hydroxybenzoate + H(+) = cyanidin 3-O-glucoside-7-O-(6-O-(p-hydroxybenzoyl)-glucoside) + 1-O-(4-hydroxybenzoyl)-beta-D-glucose
Mass and charge balanced.
Compounds:
- cyanidin 3-O-glucoside-7-O-(6-O-(4-O-(glucosyl)-oxybenzoyl)-glucoside) (MNXM1368229; seedM:cpd32691), C40H44O23, charge 0, SMILES O=C1C=C(O[C@@H]2O[C@H](COC(=O)C3=CC=C(O[C@@H]4O[C@H](CO)[C@@H](O)[C@H](O)[C@H]4O)C=C3)[C@@H](O)[C@H](O)[C@H]2O)C=C2OC(C3=CC=C(O)C(O)=C3)=C(O[C@@H]3O[C@H](CO)[C@@H](O)[C@H](O)[C@H]3O)C=C12
- 4-hydroxybenzoate (MNXM164; chebi:17879), C7H5O3, charge -1, SMILES O=C([O-])C1=CC=C(O)C=C1
- H(+) (MNXM1; mnx:PROTON), H, charge 1, SMILES [H+]
- cyanidin 3-O-glucoside-7-O-(6-O-(p-hydroxybenzoyl)-glucoside) (MNXM1368231; seedM:cpd35370), C34H34O18, charge 0, SMILES O=C1C=C(O[C@@H]2O[C@H](COC(=O)C3=CC=C(O)C=C3)[C@@H](O)[C@H](O)[C@H]2O)C=C2OC(C3=CC=C(O)C(O)=C3)=C(O[C@@H]3O[C@H](CO)[C@@H](O)[C@H](O)[C@H]3O)C=C12
- 1-O-(4-hydroxybenzoyl)-beta-D-glucose (MNXM146047; chebi:145301), C13H16O8, charge 0, SMILES O=C(O[C@@H]1O[C@H](CO)[C@@H](O)[C@H](O)[C@H]1O)C1=CC=C(O)C=C1

The same reaction in each source database:
- ModelSEED: 1-O-4-hydroxybenzoyl-beta-D-glucose + cyanidin 3-O-glucoside-7-O-(6-O-(p-hydroxybenzoyl)-glucoside) = H+ + 4-Hydroxybenzoate + cyanidin 3-O-glucoside-7-O-(6-O-(4-O-(glucosyl)-oxybenzoyl)-glucoside)

Names: cyanidin 3-glucoside 7-O-(6-O-(p-hydroxybenzoyl)-glucoside glucosyltransferase

Source identifiers: ModelSEED rxn44477
MetaNetX MNXR196870
